Reaction: H2O + 6-Oxocamphor <-> alpha-Campholinic acid (SABIO-RK)

Rhodococcus sp.: 6-oxocamphor hydrolase (EC 3.7.1.18), camK (Q93TU6). Source: Structure of 6-oxo camphor hydrolase H122A mutant bound to its natural product, (2S,4S)-alpha-campholinic acid: mutant structure suggests an atypical mode of transition state binding for a crotonase homolog (PMID 15138275).
  6-Oxocamphor + H2O => alpha-Campholinic acid; rate law Michaelis-Menten; recombinant; pH 7, 25 °C; Km(6-Oxocamphor) 4e-05 M, kcat/Km(6-Oxocamphor) 1.61e+07 M^-1 s^-1, kcat 642.9 s^-1
  H2O + 6-Oxocamphor => alpha-Campholinic acid
  6-Oxocamphor + H2O => alpha-Campholinic acid